(R)-pantothenate biosynthesis in Lactococcus lactis subsp. lactis (strain IL1403) (Streptococcus lactis)

Class: Cofactor biosynthesis

Sub-pathway: (R)-pantoate from 3-methyl-2-oxobutanoate
Step 2 of 2: 2-dehydropantoate 2-reductase, gene LL1323, UniProt Q9CFY8, EC 1.1.1.169
  (R)-pantoate + NADP(+) = 2-dehydropantoate + NADPH + H(+) [RHEA:16233]
  Location: Cytoplasm
  Evidence for the pathway: by similarity
